Disease: Avascular necrosis of femoral head
KEGG disease H01529
Also called: Osteonecrosis of the femoral head
Category: Musculoskeletal disease

Avascular necrosis of the femoral head (ANFH) is one of the most common diseases of osteonecrosis that leads to destruction of the hip joint. Osteonecrosis is a pathological process in which cellular death in the bone constituents occurs because of decreased blood flow or an interruption in the blood supply. ANFH occurs mainly in young individuals between 30 and 50 years old. The clinical manifestations of ANFH, including pain on exertion, limping gait, and discrepancy in leg length, cause considerable disability. The etiology of ANFH is unknown, but previous studies have indicated that heritable thrombophilia and hypofibrinolysis, alcohol intake, and steroid use are risk factors for ANFH. It has been reported that Legg-Calve-Perthes disease is a particular type of femoral head necrosis occurring in children. Most cases are sporadic, but familial cases have been described. It has been reported that COL2A1 mutations are associated with this disease. Recent studies have suggested that an association exists between ANFH and genetic polymorphisms in the plasminogen activator inhibitor (SERPINE1), vascular endothelial growth factor (VEGF), endothelial nitric oxide synthase (NOS3), and P-glycoprotein (ABCB1) genes.

[Genes]
* (ANFH1) COL2A1 (collagen type II alpha 1 chain)
* (ANFH2) TRPV4 (transient receptor potential cation channel subfamily V member 4)
* SERPINE1 (serpin family E member 1)
* VEGFA (vascular endothelial growth factor A)
* NOS3 (nitric oxide synthase 3)
* ABCB1 (ATP binding cassette subfamily B member 1)

[Pathways]
* Integrin signaling (hsa04518)
* PI3K-Akt signaling pathway (hsa04151)
* HIF-1 signaling pathway (hsa04066)
* AGE-RAGE signaling pathway in diabetic complications (hsa04933)
* Relaxin signaling pathway (hsa04926)
* Calcium signaling pathway (hsa04020)
* VEGF signaling pathway (hsa04370)

[Networks]
* Integrin signaling (nt06548)

[Subgroups]
* Legg-Calve-Perthes disease

[Classification]
* Human diseases in ICD-11 classification > 15 Diseases of the musculoskeletal system or connective tissue > Osteopathies or chondropathies > FB82  Chondropathies
* Pathway-based classification of diseases > Cellular process > nt06548  Integrin signaling

[Cross-references]
* ICD-11: FB82.1
* MeSH: D005271
* OMIM: 608805 617383

[References]
* Chen WM et al. Autosomal dominant avascular necrosis of femoral head in two Taiwanese pedigrees and linkage to chromosome 12q13. Am J Hum Genet 75:310-7 (2004) PMID:15179599 [COL2A1]
* Mah W et al. Gain-of-function mutation in TRPV4 identified in patients with osteonecrosis of the femoral head. J Med Genet 53:705-9 (2016) PMID:27330106 [TRPV4]
* Liang XN et al. Association between PAI-1 4G/5G Polymorphisms and osteonecrosis of femoral head: a meta-analysis. Thromb Res 132:158-63 (2013) PMID:23856555 [SERPINE1]
* Zhou ZC et al. VEGF, eNOS, and ABCB1 genetic polymorphisms may increase the risk of osteonecrosis of the femoral head. Genet Mol Res 14:13688-98 (2015) PMID:26535684 [VEGFA NOS3 ABCB1]
